adenosine nucleotides degradation III (MetaCyc pathway; reactions matched in BKMS-react)

- purine nucleosidase (EC 3.2.2.1) [Arabidopsis thaliana NSH3]; AMP nucleosidase (EC 3.2.2.4) [Escherichia coli K-12 amn, ppnN]: AMP + H2O = D-ribose 5-phosphate + adenine
   note: natural substrates
   ids: KEGG R00182; MetaCyc AMP-NUCLEOSID-RXN; BRENDA BR19230
Gene names in square brackets are Swiss-Prot proteins with that EC number.